A lipid-related gene of Homo sapiens (LIPID MAPS Proteome Database).

EC Number: 1.14.-.-
Summary: This gene encodes a member of the cytochrome P450 superfamily. The cytochrome P450 proteins are monooxygenases which catalyze many reactions involved in drug metabolism and synthesis of cholesterol, steroids and other lipids. The encoded protein is localized to the endoplasmic reticulum, and functions as a critical regulator of all-trans retinoic acid levels by the specific inactivation of all-trans retinoic acid to hydroxylated forms. Mutations in this gene are associated with radiohumeral fusions and other skeletal and craniofacial anomalies, and increased levels of the encoded protein are associated with atherosclerotic lesions. Alternative splicing results in multiple transcript variants. [provided by RefSeq, Apr 2013]
Cofactor: Name=heme; Xref=ChEBI
Disease: Radiohumeral fusions with other skeletal and craniofacial anomalies (RHFCA) [MIM
Function: Involved in the metabolism of retinoic acid (RA), rendering this classical morphogen inactive through oxidation. Involved in the specific inactivation of all-trans-retinoic acid (all-trans-RA), with a preference for the following substrates: all-trans-RA > 9-cis-RA > 13-cis-RA. Generates several hydroxylated forms of RA, including 4-OH-RA, 4-oxo-RA, and 18-OH- RA. Esential for postnatal survival. Plays a central role in germ cell development: acts by degrading RA in the developing testis, preventing STRA8 expression, thereby leading to delay of meiosis. Required for the maintenance of the undifferentiated state of male germ cells during embryonic development in Sertoli cells, inducing arrest in G0 phase of the cell cycle and preventing meiotic entry. Plays a role in skeletal development, both at the level of patterning and in the ossification of bone and the establishment of some synovial joints. {ECO
Induction: By retinoic acid.
Similarity: Belongs to the cytochrome P450 family.
Subcellular Location: Endoplasmic reticulum membrane {ECO
Tissue Specificity: Highly expressed in brain, particularly in the cerebellum and pons.
GO function: heme binding (NAS); iron ion binding (IEA); retinoic acid 4-hydroxylase activity (IDA); retinoic acid binding (IDA)
GO process: bone morphogenesis (IMP); cell fate determination (ISS); cellular response to retinoic acid (IEA); cornification (IEA); embryonic limb morphogenesis (ISS); establishment of skin barrier (IEA); male meiosis (ISS); negative regulation of retinoic acid receptor signaling pathway (TAS); oxidation-reduction process (IDA); positive regulation of gene expression (IEA); positive regulation of tongue muscle cell differentiation (IEA); proximal/distal pattern formation (ISS); retinoic acid catabolic process (IDA); retinoic acid receptor signaling pathway (IEA); small molecule metabolic process (TAS); spermatogenesis (ISS); tongue morphogenesis (IEA); vitamin metabolic process (TAS); xenobiotic metabolic process (TAS)
GO component: cytoplasm (IDA); endoplasmic reticulum membrane (TAS)
Domains: Cytochrome P450; Cytochrome P450, E-class, group IV; Cytochrome P450, conserved site

This is CYP26B1, cytochrome P450, family 26, subfamily B, polypeptide 1 (Homo sapiens).